Organism: Mus musculus

Ligands in cell-cell communication lists:
B2m (Beta-2-microglobulin): listed by OmniPath ligrecextra; PMID 11169396, 28636952, 33961781, 20483783
Calr (Calreticulin): listed by OmniPath ligrecextra; PMID 32196115

Receptor: O19441